Glycogen biosynthesis in Bordetella parapertussis (strain 12822 / ATCC BAA-587 / NCTC 13253)

Class: Glycan biosynthesis

Member: Glycogen synthase, gene glgA (BPP2889), UniProt Q7W6L5, EC 2.4.1.21
  [(1->4)-alpha-D-glucosyl](n) + ADP-alpha-D-glucose = [(1->4)-alpha-D-glucosyl](n+1) + ADP + H(+) [RHEA:18189]
  Evidence for the pathway: by sequence model
Member: 1,4-alpha-glucan branching enzyme GlgB, gene glgB (BPP2892), UniProt Q7W6L4, EC 2.4.1.18
  Transfers a segment of a (1->4)-alpha-D-glucan chain to a primary hydroxy group in a similar glucan chain.
  Evidence for the pathway: by sequence model
